Curated chemical-gene interactions, Comparative Toxicogenomics Database
Organism: Bos taurus

Interactions in context:
- [[Folic Acid co-treated with the compound] affects the susceptibility to cobamamide] which affects the activity of MMUT protein (PMID 17582128)

Effects on cell and tissue processes:
- [Folic Acid co-treated with the compound] affects amino acid biosynthetic process, in Plasma (PMID 17582128)
- [[Folic Acid co-treated with the compound] affects amino acid biosynthetic process] which results in increased abundance of Alanine, in Plasma (PMID 17582128)
- the compound affects amino acid biosynthetic process, in Plasma (PMID 17582128)
- [the compound affects amino acid biosynthetic process] which results in decreased abundance of Isoleucine, in Plasma (PMID 17582128)
- [the compound affects amino acid biosynthetic process] which results in decreased abundance of Leucine, in Plasma (PMID 17582128)
- [the compound affects amino acid biosynthetic process] which results in increased abundance of Cysteine, in Plasma (PMID 17582128)
- [the compound affects amino acid biosynthetic process] which results in increased abundance of Homocysteine, in Plasma (PMID 17582128)
- [Folic Acid co-treated with the compound] affects glucose metabolic process, in Plasma (PMID 17582128)
- [[Folic Acid co-treated with the compound] affects glucose metabolic process] which results in increased abundance of Glucose, in Plasma (PMID 17582128)
- the compound inhibits the reaction [Sodium Cyanide results in increased negative regulation of cytochrome-c oxidase activity] (PMID 29116760)
- the compound affects phospholipid metabolic process, in Liver (PMID 17582128)
- [the compound affects phospholipid metabolic process] which results in increased abundance of Phospholipids, in Liver (PMID 17582128)
- the compound results in increased positive regulation of oxygen metabolic process (PMID 29116760)
- [the compound results in increased positive regulation of oxygen metabolic process] which results in decreased abundance of Oxygen (PMID 29116760)

Compound: Vitamin B 12 (MeSH D014805)
